Relations of Homo sapiens NIPA2 in Comparative Toxicogenomics Database, through Pathway Commons

NIPA2 is affected by Resveratrol [PMID 23557933]; acrolein [PMID 32699268]; acrylamide [PMID 32763439]; aflatoxin B1 [PMID 27153756]; alpha-pinene [PMID 32699268]; atrazine [PMID 22378314]; benzo[a]pyrene [PMID 27901495]; bisphenol F [PMID 31601247]; diazinon [PMID 22964155]; fulvestrant [PMID 31601247]; ozone [PMID 32699268]; valproic acid [PMID 17963808, 23179753, 25979313, 28001369]; volatile organic compound [PMID 32699268].